ST6GALNAC6 (ST6 (alpha-N-acetyl-neuraminyl-2,3-beta-galactosyl-1,3)-N-acetylgalactosaminide alpha-2,6-sialyltransferase 6)
Signalling relations curated in SPIKE. Organism: Homo sapiens.

- Interacts with: ATXN1 (IP) [PMID 16713569]